Curated chemical-gene interactions, Comparative Toxicogenomics Database
Organism: Rattus norvegicus

Effects on cell and tissue processes:
- the compound results in increased evoked excitatory postsynaptic potential, in CA1 Region, Hippocampal, Pyramidal Cells (PMID 34536444)
- the compound results in increased positive regulation of neuronal action potential, in Embryo, Mammalian, Hippocampus, Neurons, Cells, Cultured (PMID 34536444)
- the compound results in increased trans-synaptic signaling, in Embryo, Mammalian, Hippocampus, Neurons, Cells, Cultured (PMID 34536444)

Compound: cyclopropyl-4-phosphonophenylglycine (MeSH C104331)
